WHI5 (SGD:S000005609)
GO-CAM causal activity model. Organism: Saccharomyces cerevisiae S288C.

Annotated activities:
- WHI5 has RNA polymerase II-specific DNA-binding transcription factor binding [direct assay: PMID 15210111]
- WHI5 acts in regulation of cell size [high throughput mutant phenotypic: PMID 12089449]
- WHI5 acts in regulation of transcription by RNA polymerase II (part of G1/S transition of mitotic cell cycle) [genetic interaction: PMID 19823668]
- WHI5 acts in negative regulation of transcription by RNA polymerase II (part of G1/S transition of mitotic cell cycle) [mutant phenotype: PMID 15210111]
- WHI5 acts in traversing start control point of mitotic cell cycle [mutant phenotype: PMID 26390151]
- WHI5 acts causally upstream of or within positive regulation of autophagy (part of cellular response to nitrogen starvation) [mutant phenotype: PMID 40365021]
- WHI5 has transcription corepressor activity [direct assay: PMID 15210111]
Other statements:
- WHI5 (located in cytoplasm) [direct assay: PMID 15210111]
- WHI5 (located in nucleus) [direct assay: PMID 15210111]
- WHI5 (part of SBF transcription complex) [direct assay: PMID 15210110]